Source: MiMeDB, the Microbial Metabolites Database

Reactions (main precursor => main product):
Sulfate => Adenosine phosphosulfate; enzyme: Sulfate adenylyltransferase subunit 2; found in 1 microbe, among them Escherichia coli; source PathBank
4'-phosphopantetheine => Dephospho-CoA; enzyme: Phosphopantetheine adenylyltransferase; found in 1 microbe, among them Escherichia coli; source PathBank
Nicotinamide ribotide => Nicotinic acid adenine dinucleotide; enzyme: Nicotinate-nucleotide adenylyltransferase; found in 1 microbe, among them Escherichia coli; source PathBank
Glucose 1-phosphate => ADP-Glucose; enzyme: Glucose-1-phosphate adenylyltransferase; found in 1 microbe, among them Escherichia coli; source PathBank
Molybdopterin => adenylyl-molybdopterin; enzyme: Molybdopterin adenylyltransferase; found in 1 microbe; source PathBank
4'-phosphopantetheine => Dephospho-CoA; enzyme: Phosphopantetheine adenylyltransferase; found in 1 microbe; source PathBank
Nicotinic acid mononucleotide => Nicotinic acid adenine dinucleotide; enzyme: Nicotinamide/nicotinic acid mononucleotide adenylyltransferase 2; found in 1 microbe
Nicotinamide ribotide => NAD; enzyme: Nicotinamide/nicotinic acid mononucleotide adenylyltransferase 2; found in 1 microbe; source PathBank
Hydrogen Ion => diphosphate; enzyme: Sulfur carrier protein ThiS adenylyltransferase; found in 3 microbes, among them Bacillus subtilis, Escherichia coli, Thermus thermophilus; source RHEA
L-Tyrosine => diphosphate; enzyme: Protein adenylyltransferase MntA; found in 283 microbes, among them Thermococcus cleftensis, Methanocaldococcus jannaschii, Aphanizomenon flos-aquae 2012/KM1/D3, Burkholderia cenocepacia, Aeromonas hydrophila, Shewanella sp. ANA-3, Mycobacterium smegmatis, Bacillus thuringiensis, Escherichia coli, Azoarcus sp. BH72, Arthrobacter aurescens, Shewanella sp. W3-18-1, Mycobacterium sp. KMS, Burkholderia mallei, Shewanella baltica, Burkholderia pseudomallei, Rhodobacter sphaeroides, Mycobacterium sp. JLS, Shewanella loihica, Herminiimonas arsenicoxydans, Burkholderia vietnamiensis, Corynebacterium glutamicum, Aeromonas salmonicida, Yersinia pestis, Stutzerimonas stutzeri, Enterobacter sp. 638, mendocina, Shewanella putrefaciens, Bradyrhizobium sp. ORS278, Bradyrhizobium sp. BTAi1, Flavobacterium johnsoniae, Clostridium botulinum, Pseudomonas putida, beijerinckii, Klebsiella pneumoniae, Alkaliphilus metalliredigens, Pseudomonas aeruginosa, Marinomonas sp. MWYL1, pseudotuberculosis, Bacillus cytotoxicus, Cronobacter sakazakii, Vibrio campbellii, Shewanella pealeana, Dinoroseobacter shibae, Burkholderia multivorans, Bordetella petrii, Lachnoclostridium phytofermentans, Salmonella enterica, Bacillus weihenstephanensis, Methylobacterium extorquens, Xanthomonas campestris, Shewanella halifaxensis, Burkholderia ambifaria, Methylobacterium populi, Nostoc punctiforme, Xanthomonas oryzae, Burkholderia phytofirmans, Shigella boydii, tasmaniensis, Rhizobium etli, Rhodopseudomonas palustris, Vibrio fischeri, Rhizobium leguminosarum, Aliivibrio salmonicida, Anoxybacillus flavithermus, Bacillus cereus, Methylobacterium chloromethanicum, Escherichia fergusonii, Vibrio splendidus, Thioalkalivibrio sp. HL-EbGR7, Arthrobacter chlorophenolicus, Agrobacterium tumefaciens, Brevibacillus brevis, Gemmatimonas aurantiaca, Azotobacter vinelandii, Pseudomonas fluorescens, Bacillus anthracis, Exiguobacterium sp. AT1b, Tolumonas auensis, Teredinibacter turnerae, Variovorax paradoxus, Desulfovibrio salexigens, Pectobacterium carotovorum, Bartonella schoenbuchensis, Aquifex aeolicus, Haemophilus influenzae, Rhizobium sp. NGR234, Synechocystis sp. PCC 6803, Haemophilus somnus, Clostridium perfringens, Shewanella frigidimarina, Alkalilimnicola ehrlichii, Shewanella sp. MR-4, Shewanella sp. MR-7, Rhodococcus jostii, Alcanivorax borkumensis, Trichodesmium erythraeum, Cytophaga hutchinsonii, Polaromonas sp. JS666, Shewanella denitrificans; source RHEA
L-Tyrosine => diphosphate; enzyme: Protein adenylyltransferase SelO; found in 256 microbes; source RHEA
L-Threonine => diphosphate; enzyme: Protein adenylyltransferase SelO; found in 267 microbes, among them Burkholderia cenocepacia, Aeromonas hydrophila, Shewanella sp. ANA-3, Mycobacterium smegmatis, Bacillus thuringiensis, Escherichia coli, Azoarcus sp. BH72, Arthrobacter aurescens, Shewanella sp. W3-18-1, Mycobacterium sp. KMS, Burkholderia mallei, Shewanella baltica, Burkholderia pseudomallei, Rhodobacter sphaeroides, Mycobacterium sp. JLS, Shewanella loihica, Herminiimonas arsenicoxydans, Burkholderia vietnamiensis, Corynebacterium glutamicum, Aeromonas salmonicida, Yersinia pestis, Stutzerimonas stutzeri, Enterobacter sp. 638, mendocina, Shewanella putrefaciens, Bradyrhizobium sp. ORS278, Bradyrhizobium sp. BTAi1, Flavobacterium johnsoniae, Clostridium botulinum, Pseudomonas putida, beijerinckii, Klebsiella pneumoniae, Alkaliphilus metalliredigens, Pseudomonas aeruginosa, Marinomonas sp. MWYL1, pseudotuberculosis, Bacillus cytotoxicus, Cronobacter sakazakii, Vibrio campbellii, Shewanella pealeana, Dinoroseobacter shibae, Burkholderia multivorans, Bordetella petrii, Lachnoclostridium phytofermentans, Salmonella enterica, Bacillus weihenstephanensis, Methylobacterium extorquens, Xanthomonas campestris, Shewanella halifaxensis, Burkholderia ambifaria, Methylobacterium populi, Nostoc punctiforme, Xanthomonas oryzae, Burkholderia phytofirmans, Shigella boydii, tasmaniensis, Rhizobium etli, Rhodopseudomonas palustris, Vibrio fischeri, Rhizobium leguminosarum, Aliivibrio salmonicida, Anoxybacillus flavithermus, Bacillus cereus, Methylobacterium chloromethanicum, Escherichia fergusonii, Vibrio splendidus, Thioalkalivibrio sp. HL-EbGR7, Arthrobacter chlorophenolicus, Agrobacterium tumefaciens, Brevibacillus brevis, Gemmatimonas aurantiaca, Azotobacter vinelandii, Pseudomonas fluorescens, Bacillus anthracis, Exiguobacterium sp. AT1b, Tolumonas auensis, Teredinibacter turnerae, Variovorax paradoxus, Desulfovibrio salexigens, Pectobacterium carotovorum, Bartonella schoenbuchensis, Aquifex aeolicus, Haemophilus influenzae, Rhizobium sp. NGR234, Synechocystis sp. PCC 6803, Haemophilus somnus, Clostridium perfringens, Shewanella frigidimarina, Alkalilimnicola ehrlichii, Shewanella sp. MR-4, Shewanella sp. MR-7, Rhodococcus jostii, Alcanivorax borkumensis, Trichodesmium erythraeum, Cytophaga hutchinsonii, Polaromonas sp. JS666, Shewanella denitrificans, Burkholderia xenovorans, Pseudoalteromonas atlantica, Roseobacter denitrificans, Mycobacterium sp. MCS, Myxococcus xanthus, Ruegeria sp. TM1040, Sphingopyxis alaskensis, Methylobacillus flagellatus, Pseudomonas entomophila, Cupriavidus metallidurans, Nitrobacter hamburgensis, Chromohalobacter salexigens; source RHEA
L-Threonine => diphosphate; enzyme: Protein adenylyltransferase SelO; found in 254 microbes, among them Burkholderia cenocepacia, Aeromonas hydrophila, Shewanella sp. ANA-3, Mycobacterium smegmatis, Bacillus thuringiensis, Escherichia coli, Azoarcus sp. BH72, Arthrobacter aurescens, Shewanella sp. W3-18-1, Mycobacterium sp. KMS, Burkholderia mallei, Shewanella baltica, Burkholderia pseudomallei, Rhodobacter sphaeroides, Mycobacterium sp. JLS, Shewanella loihica, Herminiimonas arsenicoxydans, Burkholderia vietnamiensis, Corynebacterium glutamicum, Aeromonas salmonicida, Yersinia pestis, Stutzerimonas stutzeri, Enterobacter sp. 638, mendocina, Shewanella putrefaciens, Bradyrhizobium sp. ORS278, Bradyrhizobium sp. BTAi1, Flavobacterium johnsoniae, Clostridium botulinum, Pseudomonas putida, beijerinckii, Klebsiella pneumoniae, Alkaliphilus metalliredigens, Pseudomonas aeruginosa, Marinomonas sp. MWYL1, pseudotuberculosis, Bacillus cytotoxicus, Cronobacter sakazakii, Vibrio campbellii, Shewanella pealeana, Dinoroseobacter shibae, Burkholderia multivorans, Bordetella petrii, Lachnoclostridium phytofermentans, Salmonella enterica, Bacillus weihenstephanensis, Methylobacterium extorquens, Xanthomonas campestris, Shewanella halifaxensis, Burkholderia ambifaria, Methylobacterium populi, Nostoc punctiforme, Xanthomonas oryzae, Burkholderia phytofirmans, Shigella boydii, tasmaniensis, Rhizobium etli, Rhodopseudomonas palustris, Vibrio fischeri, Rhizobium leguminosarum, Aliivibrio salmonicida, Anoxybacillus flavithermus, Bacillus cereus, Methylobacterium chloromethanicum, Escherichia fergusonii, Vibrio splendidus, Thioalkalivibrio sp. HL-EbGR7, Arthrobacter chlorophenolicus, Agrobacterium tumefaciens, Brevibacillus brevis, Gemmatimonas aurantiaca, Azotobacter vinelandii, Pseudomonas fluorescens, Bacillus anthracis, Exiguobacterium sp. AT1b, Tolumonas auensis, Teredinibacter turnerae, Variovorax paradoxus, Desulfovibrio salexigens, Pectobacterium carotovorum, Synechocystis sp. PCC 6803, Clostridium perfringens, Shewanella frigidimarina, Alkalilimnicola ehrlichii, Shewanella sp. MR-4, Shewanella sp. MR-7, Rhodococcus jostii, Alcanivorax borkumensis, Trichodesmium erythraeum, Cytophaga hutchinsonii, Polaromonas sp. JS666, Shewanella denitrificans, Burkholderia xenovorans, Pseudoalteromonas atlantica, Roseobacter denitrificans, Mycobacterium sp. MCS, Myxococcus xanthus, Ruegeria sp. TM1040, Sphingopyxis alaskensis, Methylobacillus flagellatus, Pseudomonas entomophila, Cupriavidus metallidurans, Nitrobacter hamburgensis, Chromohalobacter salexigens, Saccharophagus degradans, Rhodoferax ferrireducens, Jannaschia sp. CCS1; source RHEA
Hydrogen Ion => diphosphate; enzyme: Sulfur carrier protein adenylyltransferase; found in 1 microbe, among them Thermus thermophilus; source RHEA
17-(4-hydroxyphenyl)heptadecanoic acid => diphosphate; enzyme: 4-hydroxyphenylalkanoate adenylyltransferase; found in 3 microbes, among them Mycobacterium marinum, Mycobacterium tuberculosis, Mycobacterium bovis; source RHEA
19-(4-hydroxyphenyl)nonadecanoic acid => diphosphate; enzyme: 4-hydroxyphenylalkanoate adenylyltransferase; found in 3 microbes, among them Mycobacterium marinum, Mycobacterium tuberculosis, Mycobacterium bovis; source RHEA
L-Serine => diphosphate; enzyme: Protein adenylyltransferase SelO; found in 254 microbes, among them Burkholderia cenocepacia, Aeromonas hydrophila, Shewanella sp. ANA-3, Mycobacterium smegmatis, Bacillus thuringiensis, Escherichia coli, Azoarcus sp. BH72, Arthrobacter aurescens, Shewanella sp. W3-18-1, Mycobacterium sp. KMS, Burkholderia mallei, Shewanella baltica, Burkholderia pseudomallei, Rhodobacter sphaeroides, Mycobacterium sp. JLS, Shewanella loihica, Herminiimonas arsenicoxydans, Burkholderia vietnamiensis, Corynebacterium glutamicum, Aeromonas salmonicida, Yersinia pestis, Stutzerimonas stutzeri, Enterobacter sp. 638, mendocina, Shewanella putrefaciens, Bradyrhizobium sp. ORS278, Bradyrhizobium sp. BTAi1, Flavobacterium johnsoniae, Clostridium botulinum, Pseudomonas putida, beijerinckii, Klebsiella pneumoniae, Alkaliphilus metalliredigens, Pseudomonas aeruginosa, Marinomonas sp. MWYL1, pseudotuberculosis, Bacillus cytotoxicus, Cronobacter sakazakii, Vibrio campbellii, Shewanella pealeana, Dinoroseobacter shibae, Burkholderia multivorans, Bordetella petrii, Lachnoclostridium phytofermentans, Salmonella enterica, Bacillus weihenstephanensis, Methylobacterium extorquens, Xanthomonas campestris, Shewanella halifaxensis, Burkholderia ambifaria, Methylobacterium populi, Nostoc punctiforme, Xanthomonas oryzae, Burkholderia phytofirmans, Shigella boydii, tasmaniensis, Rhizobium etli, Rhodopseudomonas palustris, Vibrio fischeri, Rhizobium leguminosarum, Aliivibrio salmonicida, Anoxybacillus flavithermus, Bacillus cereus, Methylobacterium chloromethanicum, Escherichia fergusonii, Vibrio splendidus, Thioalkalivibrio sp. HL-EbGR7, Arthrobacter chlorophenolicus, Agrobacterium tumefaciens, Brevibacillus brevis, Gemmatimonas aurantiaca, Azotobacter vinelandii, Pseudomonas fluorescens, Bacillus anthracis, Exiguobacterium sp. AT1b, Tolumonas auensis, Teredinibacter turnerae, Variovorax paradoxus, Desulfovibrio salexigens, Pectobacterium carotovorum, Synechocystis sp. PCC 6803, Clostridium perfringens, Shewanella frigidimarina, Alkalilimnicola ehrlichii, Shewanella sp. MR-4, Shewanella sp. MR-7, Rhodococcus jostii, Alcanivorax borkumensis, Trichodesmium erythraeum, Cytophaga hutchinsonii, Polaromonas sp. JS666, Shewanella denitrificans, Burkholderia xenovorans, Pseudoalteromonas atlantica, Roseobacter denitrificans, Mycobacterium sp. MCS, Myxococcus xanthus, Ruegeria sp. TM1040, Sphingopyxis alaskensis, Methylobacillus flagellatus, Pseudomonas entomophila, Cupriavidus metallidurans, Nitrobacter hamburgensis, Chromohalobacter salexigens, Saccharophagus degradans, Rhodoferax ferrireducens, Jannaschia sp. CCS1; source RHEA
Adenosine triphosphate => diphosphate; enzyme: Protein adenylyltransferase MntA; found in 14 microbes, among them Thermococcus cleftensis, Methanocaldococcus jannaschii, Aphanizomenon flos-aquae 2012/KM1/D3, Haemophilus influenzae, Shewanella oneidensis; source RHEA
Adenosine triphosphate => diphosphate; enzyme: Protein adenylyltransferase MntA; found in 1 microbe, among them Shewanella oneidensis; source RHEA

Reaction type: Reversible transfer of an adenylyl group